Imam2011_RhodobacterSphaeroides_MetabolicNetwork (BioModels MODEL1106220000): Pentose phosphate pathway
Organism: Cereibacter sphaeroides
20 reactions and 23 genes.

reaction | equation | compartment | EC | gene rule | PMID
fructose-bisphosphate aldolase | D-Fructose1,6-bisphosphate ⇌ Glyceronephosphate + D-Glyceraldehyde3-phosphate | cytosol | - | RSP_4045 or RSP_3270 or RSP_1283 | -
fructose-bisphosphate aldolase | Sedoheptulose1,7-bisphosphate ⇌ Glyceronephosphate + D-Erythrose4-phosphate | cytosol | - | RSP_4045 or RSP_3270 or RSP_1283 | -
transketolase | D-Fructose6-phosphate + D-Glyceraldehyde3-phosphate ⇌ D-Erythrose4-phosphate + D-Xylulose5-phosphate | cytosol | - | RSP_2956 or RSP_3268 | -
transketolase | Sedoheptulose7-phosphate + D-Glyceraldehyde3-phosphate ⇌ D-Ribose5-phosphate + D-Xylulose5-phosphate | cytosol | - | RSP_2956 or RSP_3268 | -
ribose-5-phosphate isomerase A | D-Ribose5-phosphate ⇌ D-Ribulose5-phosphate | cytosol | - | RSP_0359 | -
ribulose-5-phosphate 3-epimerase | D-Ribulose5-phosphate ⇌ D-Xylulose5-phosphate | cytosol | - | RSP_2864 | -
sugar phosphate isomerase | D-Arabinose5-phosphate ⇌ D-Ribulose5-phosphate | cytosol | - | RSP_1153 | -
phosphopentomutase | alpha-D-Ribose1-phosphate ⇌ D-Ribose5-phosphate | cytosol | - | RSP_1596 or RSP_2883 | -
translaldolase | Sedoheptulose7-phosphate + D-Glyceraldehyde3-phosphate ⇌ D-Erythrose4-phosphate + D-Fructose6-phosphate | cytosol | - | RSP_0561 | -
deoxyribose phosphate aldolase | 2-Deoxy-D-ribose5-phosphate ⇌ D-Glyceraldehyde3-phosphate + Acetaldehyde | cytosol | - | RSP_3739 | -
2-keto-3-deoxy-phosphogluconate aldolase | 2-Dehydro-3-deoxy-6-phospho-D-gluconate ⇌ D-Glyceraldehyde3-phosphate + Pyruvate | cytosol | - | RSP_2645 | -
2-keto-3-deoxy-phosphogluconate aldolase | 4-Hydroxy-2-oxoglutarate ⇌ Pyruvate + Glyoxylate | cytosol | - | RSP_2645 | -
D-fructose 1,6-bisphosphatase | D-Fructose1,6-bisphosphate + H2O → D-Fructose6-phosphate + Orthophosphate | cytosol | - | RSP_1285 or RSP_0404 or RSP_3266 | -
glucose-6-phosphate 1-dehydrogenase | D-Glucose6-phosphate + NADP ⇌ D-Glucono-1,5-lactone6-phosphate + NADPH + H | cytosol | - | RSP_2734 | -
6-phosphogluconolactonase | D-Glucono-1,5-lactone6-phosphate + H2O → 6-Phospho-D-gluconate + H | cytosol | - | RSP_2735 | -
carbohydrate kinase ribokinase family protein | ATP + D-Ribose → ADP + D-Ribose5-phosphate + H | cytosol | - | RSP_1216 or RSP_3738 or RSP_3692 | -
carbohydrate kinase ribokinase family protein | Deoxyribose + ATP ⇌ 2-Deoxy-D-ribose5-phosphate + ADP + H | cytosol | - | RSP_1216 or RSP_3738 or RSP_3692 | -
phosphopentomutase | 2-Deoxy-D-ribose1-phosphate ⇌ 2-Deoxy-D-ribose5-phosphate | cytosol | - | RSP_1596 or RSP_2883 | -
quinoprotein glucose dehydrogenase | D-Glucose + Ubiquinone ⇌ D-Glucono-1,5-lactone + Ubiquinol | cytosol | - | RSP_2673 | -
D-isomer specific 2-hydroxyacid dehydrogenase | D-Gluconicacid + NADP ⇌ 2-Keto-D-gluconicacid + NADPH + H | cytosol | - | RSP_3366 | -